Regulator: ERP29 (endoplasmic reticulum protein 29)
Species: Homo sapiens
Database: CollecTRI2
Regulator class: other regulator or complex
Content: signed links from curated resources and from text mining of abstracts (ExTRI2); counts in brackets are statements of an increase or a decrease

Activated targets (3):
- EIF2AK3 (eukaryotic translation initiation factor 2 alpha kinase 3): GOA; PMID 22064321
- DNAJC3 (DnaJ heat shock protein family (Hsp40) member C3): GOA; PMID 22064321
- HSPA5 (heat shock protein family A (Hsp70) member 5): GOA; PMID 22064321

Repressed targets (4):
- CCND2 (cyclin D2): GOA
- EGFR (epidermal growth factor receptor): GOA
- ITGB1 (integrin subunit beta 1): GOA
- PLAUR (plasminogen activator, urokinase receptor): GOA
